Equation: spiramycin I + ATP = spiramycin I 2'-O-phosphate + ADP + H(+)
Left side:
- spiramycin I [spiramycin I(2+)]: CHEBI:747762; formula C43H76N2O14, charge 2
- ATP [ATP(4−)]: CHEBI:30616; formula C10H12N5O13P3, charge -4; SMILES Nc1ncnc2c1ncn2[C@@H]1O[C@H](COP(=O)([O-])OP(=O)([O-])OP(=O)([O-])[O-])[C@@H](O)[C@H]1O
Right side:
- spiramycin I 2'-O-phosphate [spiramycin I 2'-O-phosphate dizwitterion]: CHEBI:747763; formula C43H75N2O17P, charge 0
- ADP [ADP(3−)]: CHEBI:456216; formula C10H12N5O10P2, charge -3; SMILES Nc1ncnc2c1ncn2[C@@H]1O[C@H](COP(=O)([O-])OP(=O)([O-])[O-])[C@@H](O)[C@H]1O
- H(+) [hydron]: CHEBI:15378; formula H, charge 1; SMILES [H+]
Status: approved, chemically balanced.

Enzymes curated in Swiss-Prot (1 proteins, 1 organisms):
- Escherichia coli O83:H1 (strain NRG 857C / AIEC): mphB (A0A0H3EUF3; curator inference; PMID:10428938, PMID:15033229)

Literature: PMID:1330822

Enzyme classification: EC 2.7.1.136, macrolide 2'-kinase
Rhea entry RHEA:88163.
